Pathway figure: Exosome-based crosstalk in glaucoma pathogenesis: a focus on oxidative stress and neuroinflammation
Paper: Exosome-based crosstalk in glaucoma pathogenesis: a focus on oxidative stress and neuroinflammation. Lixiang Wang, et al. Front Immunol. 2023;14:1202704. PMC10388248, F1

Caption: Schematic view of exosome-based crosstalk between NPCE and TM. In the NPCE cells, exosomes are constitutively formed from multivesicular bodies (MVE) after the inward budding of their membranes and are released with the fusion of MV with the plasma membrane. NPCE-derived exosomes specifically act on TM via oriented outflow of the aqueous humor to regulate its activities, particularly the canonical Wnt/β-catenin signaling pathway. Inhibition of the canonical Wnt/β-catenin signaling pathway in the TM is a signature of POAG, which is characterized by a reduced nuclear fraction of β-catenin and overexpression of its key negative regulator GSK-3β. Under the physical state, NPCE-derived exosomes positively regulate the Wnt/β-catenin signaling pathway in TM and promote the refreshing and phagocytosis of its extracellular matrix, which is compromised in patients with POAG. NPCE, non-pigment ciliary epithelium; GSK–3β, glycogen synthase kinase-3β; LPR 5/6, low-density lipoprotein receptor-related protein 5/6; TCF/LEF, T cell factor/lymphoid enhancer factor.
